Schematic representation of proposed substance P (SP)-miR-31-3p signaling pathway in human colonic epithelial cells
MicroRNA-31-3p Is Involved in Substance P (SP)-Associated Inflammation in Human Colonic Epithelial Cells and Experimental Colitis. Kai Fang, et al. Am J Pathol. 2018 Mar;188(3):586-599. PMC5840489, F9

Schematic representation of proposed substance P (SP)-miR-31-3p signaling pathway in human colonic epithelial cells. After binding to the neurokinin-1 receptor (NK-1R), SP stimulates miR-31-3p by c-Jun N-terminal kinase (JNK) activation in human colonic epithelial cells. miR-31-3p regulates inflammation by down-regulating RhoA expression.

Possible Homo sapiens genes, matched automatically to the figure's text: RHOA, MAPK8, MAPK9, TACR1, MAPK10
